SELENOI (Homo sapiens): relations recorded in Comparative Toxicogenomics Database
Pathway Commons computed the links between genes from records about chemicals. Many just mean that two genes share a chemical or a treatment in the cited papers.

SELENOI has its expression controlled by NOG [PMID 27188386]; PPARA [PMID 19710929].
SELENOI is affected by 17beta-estradiol [PMID 31614463]; 2-methylcholine [PMID 21179406]; 2-palmitoylglycerol [PMID 37199045]; Arsenic [PMID 25304211]; CGP 52608 [PMID 28238834]; Zinc deficiency [PMID 18593933]; aflatoxin B1 [PMID 27153756]; all-trans-retinoic acid [PMID 33167477]; cadmium atom [PMID 23369406, 35301059]; copper(II) sulfate [PMID 19549813]; coumestrol [PMID 19167446]; dorsomorphin [PMID 27188386]; fluoxetine [PMID 37386098]; formaldehyde [PMID 20655997, 23649840]; methylmercury chloride [PMID 28001369]; nickel atom [PMID 25583101]; panobinostat [PMID 26272509, 27188386]; phenylmercury acetate [PMID 26272509, 27188386]; pirinixic acid [PMID 19710929]; silicon dioxide [PMID 34973136]; sunitinib [PMID 31533062]; titanium dioxide [PMID 34973136]; uranium atom [PMID 15672453]; valproic acid [PMID 23179753, 24935251, 26272509, 27188386, 28001369, 29154799].
SELENOI is in a complex with RORA.